Automatic matches of the figure's words to Homo sapiens gene names (unchecked): IL17RC, IL17RB, IL17RE, TRAF6, TRAF2, TRAF5

Caption: Interleukin-17 (IL-17) and IL-17 receptor family members and their biological roles. Intracellular signalling pathways of IL-17R and targets of IL-17 pathway inhibitors.– Bars (according to colour code) define cytokine functional inhibition by antibody.
Paper: Interleukin-17A: a unique pathway in immune-mediated diseases: psoriasis, psoriatic arthritis and rheumatoid arthritis. Bruce W Kirkham, et al. Immunology. 2014 Feb;141(2):133-142. PMC3904234, Figure 1
Pathway figure: Interleukin-17 (IL-17) and IL-17 receptor family members and their biological roles
